Complex: ATL2-SPG31 complex
Species: Homo sapiens
Database: CORUM
Description: REEP1 coimmunoprecipitated with the human atlastin family members, atlastin-1, atlastin-2 and atlastin-3. ATL2 and ATL3 are highly similar to ATL1 in the membrane-spanning regions but divergent in the cytoplasmic C terminus.
Synonyms: REEP1-ATL2 complex
Functions: endoplasmic reticulum organization; microtubule binding
Disease: Hereditary spastic paraplegias (PMID:19034539).
Cell line: in vitro
Purification: coimmunoprecipitation
Reference: PMID 20200447

Subunits (2):
- REEP1 (receptor accessory protein 1): Receptor expression-enhancing protein 1
- ATL2 (atlastin GTPase 2): Atlastin-2
